Pathway figure: Chinese Herbal Medicines for Diabetic Nephropathy Fibrosis Treatment
Paper: Mechanisms of Chinese Herbal Medicines for Diabetic Nephropathy Fibrosis Treatment. Tong Jiang, et al. 2022 Jan-Dec;9(1):11-11. PMC9549772, F2
Automatic matches of the figure's words to Homo sapiens gene names (unchecked): NOTCH2, CTNNB1, CHM, CDH1

Caption: CHMs attenuate renal fibrosis in diabetic nephropathy by regulating TGF and inhibiting EMT through suppressing Notch2, Wnt/β-catenin, p38 MAPK signaling pathway. It is reported that some CHMs contribute to reductions in TGF-β1 expression and Smad2/3 phosphorylation and increases in Smad7 expression. CHM, Chinese herbal medicines; TGF, transforming growth factor; MAPK, Mitogen-activated protein kinase; NICD2, cleaved Notch2; EMT, epithelial-mesenchymal transition; α-SMA, α-smooth muscle actin.
